SNORD114-1 (Homo sapiens): relations recorded in Comparative Toxicogenomics Database

SNORD114-1 is affected by DDT [PMID 25014179]; aflatoxin B1 [PMID 27153756]; benzo[a]pyrene [PMID 27901495].